Reaction: S-adenosyl-L-homocysteine (MNXM1102167) + vanillylmandelate (MNXM1371259) + H(+) (MNXM1) = S-adenosyl-L-methionine (MNXM1363767) + (R)-3,4-dihydroxymandelate (MNXM3473)
Mass and charge balanced.
Compounds:
- S-adenosyl-L-homocysteine (MNXM1102167; chebi:57856), C14H20N6O5S, charge 0, SMILES NC1=NC=NC2=C1N=CN2[C@@H]1O[C@H](CSCC[C@H]([NH3+])C(=O)[O-])[C@@H](O)[C@H]1O
- vanillylmandelate (MNXM1371259; metacycM:VANILLYL_MANDELATE), C9H9O5, charge -1, SMILES COC1=CC([C@@H](O)C(=O)[O-])=CC=C1O
- H(+) (MNXM1; mnx:PROTON), H, charge 1, SMILES [H+]
- S-adenosyl-L-methionine (MNXM1363767; chebi:59789), C15H23N6O5S, charge 1, SMILES C[S+](CC[C@H]([NH3+])C(=O)[O-])C[C@H]1O[C@@H](N2C=NC3=C2N=CN=C3N)[C@H](O)[C@@H]1O
- (R)-3,4-dihydroxymandelate (MNXM3473; chebi:180944), C8H7O5, charge -1, SMILES O=C([O-])[C@H](O)C1=CC(O)=C(O)C=C1

The same reaction in each source database:
- MetaCyc: S-adenosyl-L-methionine + 3,4-dihydroxymandelate => vanillylmandelate + S-adenosyl-L-homocysteine + H+
- ModelSEED: S-Adenosyl-L-methionine + Dihydroxymandelic acid = S-Adenosyl-homocysteine + H+ + Vanillylmandelic acid

Names: 3,4-dihydroxymandelate O-methyltransferase; S-Adenosyl-L-methionine:catechol O-methyltransferase; R04887; catechol O-methyltransferase
EC numbers: 2.1.1.6 (catechol O-methyltransferase)
Source identifiers: MetaCyc RXN-10916, ModelSEED rxn03339
MetaNetX MNXR198532
